P2RY14
Organism: Homo sapiens
Protein name: P2Y purinoceptor 14

Ligands in cell-cell communication lists:
1. QRFP (Orexigenic neuropeptide QRFP): listed by Baccin 2019 (via LIANA), Cellinker (via LIANA), EMBRACE (via LIANA), LIANA consensus, LRdb, NicheNet v1, NicheNet v2, OmniPath ligrecextra, Ramilowski 2015, connectomeDB2020, iTALK; secreted ligand; literature supported; stimulation; PMID 12714592
2. Uridine 5'-diphosphate: listed by MEBOCOST, MetaLinksDB; metabolite receptor; metabolite activation; metabolite binding; score 899
3. ADP: listed by MetaLinksDB; metabolite activation; score 912
4. AGT (Angiotensinogen): listed by NicheNet v1; predicted
5. ANXA1 (Annexin A1): listed by NicheNet v1; predicted
6. APLN (Apelin): listed by NicheNet v1; predicted
7. APOB (Apolipoprotein B-100): listed by NicheNet v1; predicted
8. APP (Amyloid-beta precursor protein): listed by NicheNet v1; predicted
9. Adenosine triphosphate: listed by MetaLinksDB; metabolite activation; score 844
10. C3 (Complement C3): listed by NicheNet v1; predicted
11. C5 (Complement C5): listed by NicheNet v1; predicted
12. CCL19 (C-C motif chemokine 19): listed by NicheNet v1; predicted
13. CCL20 (C-C motif chemokine 20): listed by NicheNet v1; predicted
14. CCL21 (C-C motif chemokine 21): listed by NicheNet v1; predicted
15. CCL25 (C-C motif chemokine 25): listed by NicheNet v1; predicted
16. CCL27 (C-C motif chemokine 27): listed by NicheNet v1; predicted
17. CCL28 (C-C motif chemokine 28): listed by NicheNet v1; predicted
18. CCL5 (C-C motif chemokine 5): listed by NicheNet v1; predicted
19. CORT (Cortistatin): listed by NicheNet v1; predicted
20. CXCL10 (C-X-C motif chemokine 10): listed by NicheNet v1; predicted
21. CXCL11 (C-X-C motif chemokine 11): listed by NicheNet v1; predicted
22. CXCL12 (Stromal cell-derived factor 1): listed by NicheNet v1; predicted
23. CXCL13 (C-X-C motif chemokine 13): listed by NicheNet v1; predicted
24. CXCL16 (C-X-C motif chemokine 16): listed by NicheNet v1; predicted
25. CXCL2 (C-X-C motif chemokine 2): listed by NicheNet v1; predicted
26. CXCL3 (C-X-C motif chemokine 3): listed by NicheNet v1; predicted
27. CXCL5 (C-X-C motif chemokine 5): listed by NicheNet v1; predicted
28. CXCL6 (C-X-C motif chemokine 6): listed by NicheNet v1; predicted
29. CXCL9 (C-X-C motif chemokine 9): listed by NicheNet v1; predicted
30. GAL (Galanin peptides): listed by NicheNet v1; predicted
31. HEBP1 (Heme-binding protein 1): listed by NicheNet v1; predicted
32. INSL5 (Insulin-like peptide INSL5): listed by NicheNet v1; predicted
33. KNG1 (Kininogen-1): listed by NicheNet v1; predicted
34. NMS (Neuromedin-S): listed by NicheNet v1; predicted
35. NMU (Neuromedin-U): listed by NicheNet v1; predicted
36. NPB (Neuropeptide B): listed by NicheNet v1; predicted
37. NPW (Neuropeptide W): listed by NicheNet v1; predicted
38. NPY (Pro-neuropeptide Y): listed by NicheNet v1; predicted
39. PDYN (Proenkephalin-B): listed by NicheNet v1; predicted
40. PENK (Proenkephalin-A): listed by NicheNet v1; predicted
41. PF4 (Platelet factor 4): listed by NicheNet v1; predicted
42. PMCH (Pro-MCH): listed by NicheNet v1; predicted
43. PNOC (Prepronociceptin): listed by NicheNet v1; predicted
44. POMC (Pro-opiomelanocortin): listed by NicheNet v1; predicted
45. PPBP (Platelet basic protein): listed by NicheNet v1; predicted
46. PPY (Pancreatic polypeptide prohormone): listed by NicheNet v1; predicted
47. PYY (Peptide YY): listed by NicheNet v1; predicted
48. RLN3 (Relaxin-3): listed by NicheNet v1; predicted
49. SAA1 (Serum amyloid A-1 protein): listed by NicheNet v1; predicted
50. SST (Somatostatin): listed by NicheNet v1; predicted
51. Uridine diphosphate glucose: listed by MEBOCOST; metabolite receptor; PMID 24335194
52. Uridine diphosphategalactose: listed by MEBOCOST; metabolite receptor
53. Uridine triphosphate: listed by MetaLinksDB; metabolite activation; score 912